Ortholog: clavesin
KEGG ortholog K28049
Symbol: CLVS

Functional classification:
- KEGG Orthology (KO) > Brite Hierarchies > Protein families: genetic information processing > Membrane trafficking
- Membrane trafficking > Endosome - Lysosome transport > Others > Others

Genes in model organisms:
- Homo sapiens (human): CLVS2, CLVS1
- Mus musculus (house mouse): Clvs2, Clvs1
- Drosophila melanogaster (fruit fly): Cralbp, CG10657, CG5958
- Rattus norvegicus (rat): Clvs2, Clvs1
- Danio rerio (zebrafish): clvs2

Cross-references:
- GO: 0080025

References:
- Kong YH et al. Cloning and characterization of a novel, human cellular retinaldehyde-binding protein CRALBP-like (CRALBPL) gene. Biotechnol Lett 28:1327-33 (2006) PMID:16802092
- Katoh Y et al. The clavesin family, neuron-specific lipid- and clathrin-binding Sec14 proteins regulating lysosomal morphology. J Biol Chem 284:27646-54 (2009) PMID:19651769
